MNXR154081: Oxidation of 6-exomethylene simvastatin to 6-beta-hydroxy carboxy simvastatin lactone form

Reaction: H(+) + 2 O2 + NADPH + 6'-exomethylene-simvastatin-lactone form = NADP(+) + H2O2 + 6'-beta-carboxy-simvastatin-lactone form
Mass and charge balanced.
Compounds:
- H(+) (MNXM1; mnx:PROTON), H, charge 1, SMILES [H+]
- O2 (MNXM735438; chebi:15379), O2, charge 0, SMILES O=O
- NADPH (MNXM738702; chebi:57783), C21H26N7O17P3, charge -4, SMILES NC(=O)C1=CN([C@@H]2O[C@H](COP(=O)([O-])OP(=O)([O-])OC[C@H]3O[C@@H](N4C=NC5=C4N=CN=C5N)[C@H](OP(=O)([O-])[O-])[C@@H]3O)[C@@H](O)[C@H]2O)C=CC1
- 6'-exomethylene-simvastatin-lactone form (MNXM744471; biggM:6msmv), C25H36O5, charge 0, SMILES C=C1C=C2C=CC(C)C(CCC3CC(O)CC(=O)O3)C2C(OC(=O)C(C)(C)CC)C1
- NADP(+) (MNXM5; chebi:58349), C21H25N7O17P3, charge -3, SMILES NC(=O)C1=CC=C[N+]([C@@H]2O[C@H](COP(=O)([O-])OP(=O)([O-])OC[C@H]3O[C@@H](N4C=NC5=C4N=CN=C5N)[C@H](OP(=O)([O-])[O-])[C@@H]3O)[C@@H](O)[C@H]2O)=C1
- H2O2 (MNXM732620; chebi:16240), H2O2, charge 0, SMILES [H]OO[H]
- 6'-beta-carboxy-simvastatin-lactone form (MNXM744460; biggM:6csmv), C25H36O7, charge 0, SMILES CCC(C)(C)C(=O)OC1CC(C(=O)O)C=C2C=CC(C)C(CCC3CC(O)CC(=O)O3)C21

The same reaction in each source database:
- BiGG 6CSMVhep (Oxidation of 6-exomethylene simvastatin to 6-beta-hydroxy carboxy simvastatin lactone form): Nicotinamide adenine dinucleotide phosphate + Hydrogen peroxide + 6'-beta-carboxy-simvastatin-lactone form = Nicotinamide adenine dinucleotide phosphate - reduced + 2 O2 O2 + 6'-exomethylene-simvastatin-lactone form
- VMH 6CSMVhep: 2 O2 + Nicotinamide adenine dinucleotide phosphate - reduced + 6-exomethylene-simvastatin-lactone form => Nicotinamide adenine dinucleotide phosphate + Hydrogen peroxide + 6-beta-carboxy-simvastatin-lactone form
